Kinetic measurements of one enzymatic reaction
Rhodotorula glutinis: phenylalanine ammonia-lyase (EC 4.3.1.24), PAL (Q2VMT1). Source: Yeast phenylalanine ammonia-lyase. Purification, properties, and the identification of catalytically essential dehydroalanine (PMID 5102931).
  forward direction; rate law Michaelis-Menten; pH 8.5, 30 °C; Km(D-Phenylalanine) 0.000945 M, Vmax 5.15e-09 mol s^-1 g^-1

Reaction: D-Phenylalanine <-> NH3 + trans-Cinnamate (SABIO-RK)
MetaNetX Reaction: MNXR131345